Possible Homo sapiens genes, matched automatically to the figure's text: AMT, IGF1, IGF2, IRAK1, AANAT, IRS1, NLRP3, TRAF6, GSDMD, MTOR, IL1B

Caption: NF-κB pathway and NLRP3 inflammasome activation and role of some microRNAs. The priming signal acts through Toll-like receptor (TLR), specific receptors IL1-R, or TNFR that leads to the activation of NF-κB and subsequent production of pro-IL-1β, pro-IL-18, and pro-NLRP3. The second activation signal is provided by multiple events, including mitochondrial dysfunction, and reactive oxygen species (ROS) generation, among others, that damage mitochondria, opening the MPP releasing ROS and mtDNA to the cytosol. These signals activate NLRP3 inflammasome, that in turn causes caspase-1-depending IL-1β and IL-18 maturation. In conditions of high cytokine production, IL-1R and TNFR signaling activate the downstream kinase IRAK1 (interleukin-1 receptor-associated kinase 1), and TRAF6 (TNF receptor-associated factor 6), finally resulting in activation of NF-κB pathway that directly yields miR-146a and miR-21. miR-21 may act directly on TLRs and/or targeting A20 [], activating NF-kB pathway. Moreover, the NF-κB-dependent TNF-α, IL-6, IL-8, as well as IL-1β and IL-18 production, the later ones activated by the NLRP3 inflammasome, increase miR-21 and miR-223 expression, the latter regulating NLRP3 inflammasome activation []. miR-223 and miR-483, acting through their target insulin-like growth factor (IGF)-2 and IGF-1, respectively, regulate the PI3K/AKT/mTOR pathway and blunt rates of protein synthesis [,]. Arylalkylamine-N-acetyltransferase (aanat) is the enzyme involved in melatonin synthesis and is a target for miR-483 []. The participation of melatonin is described in the text below.
Paper: The Impact of Melatonin and NLRP3 Inflammasome on the Expression of microRNAs in Aged Muscle. Ramy KA Sayed, et al. Antioxidants (Basel). 2021 Apr;10(4):524. PMC8066875, F8
Pathway figure: NFKB pathway and NLRP3 inflammasome activation and role of some microRNAs
